Ferroptosis, ferroptosis suppressor protein 1 (FSP1)–coenzyme Q10 (CoQ10)–NAD (P)H pathway
The Potential Value of Targeting Ferroptosis in Early Brain Injury After Acute CNS Disease. Junhui Chen, et al. Front Mol Neurosci. 2020;13:110. PMC7314952, F2

Mechanism of ferroptosis, ferroptosis suppressor protein 1 (FSP1)–coenzyme Q10 (CoQ10)–NAD (P)H pathway. GPX4 utilizes the GSH as a substrate to reduce lipid hydroperoxides and inhibited the ferroptosis, GSSG generated by GPX4 is reduced back to glutathione by GR in Nicotinamide Adenine Dinucleotide Phosphate (NADPH), ferroptosis suppressor protein 1 (FSP1) can complement the loss of GPX4, conferring protection against ferroptosis, and FSP1 catalyzes the regeneration of CoQ10 through NAD (P)H. NAD (P)H also can inhibit the ferroptosis via CoQ10.
